Target family: Taste 1 receptors
Class: G protein-coupled receptor

Members:
1. TAS1R1: TAS1R1 (taste 1 receptor member 1)
2. TAS1R2: TAS1R2 (taste 1 receptor member 2)
3. TAS1R3: TAS1R3 (taste 1 receptor member 3)